Target: H2AC16
Organism: Homo sapiens
Identifier: P0C0S8
Protein name: Histone H2A type 1

Regulation collected from pathway and interaction resources:
- DCAF1 (DDB1- and CUL4-associated factor 1) acts on H2AC16 [PhosphoSite; PMID 20929775, 22071147, 22099307, 23746640, 24055156, 24344188, 26190260, 27716482, 30112853, 30523151, 34312968, 34925867]
- TRPM6 (Transient receptor potential cation channel subfamily M member 6) inhibits H2AC16 [PhosphoSite, SIGNOR; PMID 15010469, 16319397]
- ALPI (Intestinal-type alkaline phosphatase) acts on H2AC16 [DEPOD; PMID 6167574]
- ALPL (Alkaline phosphatase, tissue-nonspecific isozyme) acts on H2AC16 [DEPOD; PMID 6167574]
- BRCC3 (Lys-63-specific deubiquitinase BRCC36) inhibits H2AC16 [SIGNOR; PMID 20656690]
- BUB1 (Mitotic checkpoint serine/threonine-protein kinase BUB1) acts on H2AC16 [PhosphoSite, SIGNOR, iPTMnet; PMID 19965387]
- CSNK2A1 (Casein kinase II subunit alpha) acts on H2AC16 [PhosphoSite; PMID 34532094]
- DZIP3 (E3 ubiquitin-protein ligase DZIP3) activates H2AC16 [SIGNOR; PMID 18206970]
- PPM1G (Protein phosphatase 1G) acts on H2AC16 [DEPOD; PMID 17074886]
- RNF8 (E3 ubiquitin-protein ligase RNF8) activates H2AC16 [SIGNOR; PMID 20551964]
- RPS6KA5 (Ribosomal protein S6 kinase alpha-5) activates H2AC16 [PhosphoSite, SIGNOR, iPTMnet, phosphoELM; PMID 15010469]
- SLBP (Histone RNA hairpin-binding protein) activates H2AC16 [SIGNOR; PMID 19155325]
- VRK1 (Serine/threonine-protein kinase VRK1) acts on H2AC16 [HINT, PhosphoSite; PMID 35390161]
- E2F1 (Transcription factor E2F1) induces transcription of H2AC16 [JASPAR, PAZAR, ReMap, TFactS, DoRothEA confidence A; PMID 8628255, 7642525]
- AR (Androgen receptor) regulates transcription of H2AC16 [HTRIdb; PMID 20610535]
- E2F4 (Transcription factor E2F4) induces transcription of H2AC16 [ENCODE-proximal, HTRI, HTRIdb, PAZAR, ReMap, DoRothEA confidence D; PMID 11799066]
- FOXP3 (Forkhead box protein P3) regulates transcription of H2AC16 [HTRIdb; PMID 20554955]
- Phosphorylation at Ser2 by RPS6KA5 [KEA, PhosphoSite, SIGNOR, phosphoELM; PMID 15010469]; TRPM6 [PhosphoSite]
- Monoubiquitination at Lys119 by DZIP3 [SIGNOR; PMID 18206970]
- Phosphorylation at Thr121 by BUB1 [PhosphoSite, SIGNOR; PMID 19965387]; DCAF1 [PhosphoSite]; VRK1 [PhosphoSite]
- Binding partners, no direction known: BRPF1 [HINT, Lit-BM-17; PMID 25281266]; SUPT16H [HINT, HPRD; PMID 18206970, 33961781]

Intercellular roles and location: ecm, intracellular